Molecular mechanisms regulating skeletal muscle mass
Confounding Roles of ER Stress and the Unfolded Protein Response in Skeletal Muscle Atrophy. Yann S. Gallot, et al. Int J Mol Sci. 2021 Mar;22(5):2567. PMC7961896, F1

Schematic representation of the molecular mechanisms regulating skeletal muscle mass. Binding of insulin-like growth factor-1 (IGF-1) to its putative receptor (IGF-1R) induces protein synthesis primarily through downstream activation of Akt/PKB and mTOR. The myostatin/activin A/growth differentiation factor 11 (GDF11) and transforming growth factor beta (TGFβ) pathways inhibits muscle growth due to the phosphorylation of Smad2/3, which serves a primary function as an inhibitor of Akt. The ubiquitous protein kinase complex mammalian target of rapamycin complex 1 (mTORC1) stimulates protein synthesis through activation of the 70-kDa ribosomal protein S6 kinase (p70S6K) and its substrate ribosomal protein S6 (rpS6), the serine/arginine-rich protein specific kinase SRPK, and the translation repressor protein called eukaryotic translation initiation factor 4E (eIF4E)-binding protein 1 (4E-BP1), also known as PHAS-1. Moreover, increased in cellular concentration of adenosine monophosphate (AMP) stimulates AMP-activated protein kinase (AMPK) as well as peroxisome proliferator–activated receptor gamma coactivator-1 alpha (PGC-1α) to induce mitochondrial biogenesis. Extracellular signaling molecules, bone morphogenic protein (BMP) 7, 13, and 14, and inflammatory cytokines tumor necrosis factor (TNF)-like weak inducer of apoptosis (TWEAK), interleukins (ILs), and tumor necrosis factor alpha (TNF-α) increased expression of genes related to the ubiquitin-proteasome system (UPS) and autophagic-lysosomal pathway (ALP).

Automatic matches of the figure's words to Homo sapiens gene names (unchecked): BMP7, GDF11, IGF1, TRAF2, IGF1R, SMAD6, PTEN, SMAD2, SMAD3, TSC2, RHEB, RICTOR, MTOR, ATF2, MAF, ELF2, BNIP3, DACH2
